Thymidylate synthase (TMP1, YOR074C, UniProt P06785); also called TS, TSase

Organism: Saccharomyces cerevisiae S288C
EC: 2.1.1.45
General function: Involved in thymidylate synthase activity
Specific function: Required for both nuclear and mitochondrial DNA synthesis

Reactions
Dihydrofolic acid + 5-Thymidylic acid => 5,10-Methylene-THF + dUMP
dUMP + 5,10-methenyltetrahydrofolate mono-L-glutamate => Dihydrofolic acid + 5-Thymidylic acid
dUMP + 5,10-Methylene-THF => 5-Thymidylic acid + Dihydrofolic acid

Pathways
One Carbon Pool by Folate I (PW002468); Pyrimidine metabolism (PW002469); One carbon pool by folate (ec00670); Pyrimidine metabolism (ec00240)

Metabolites
Dihydrofolic acid; 5-Thymidylic acid; dUMP; 5,10-Methylene-THF; (6R)-5,10-methylenetetrahydrofolic acid; 5,10-methenyltetrahydrofolate mono-L-glutamate

Gene Ontology
Function: 5,10-methylenetetrahydrofolate-dependent methyltransferase activity; catalytic activity; thymidylate synthase activity; transferase activity; transferase activity, transferring one-carbon groups; methyltransferase activity
Process: pyrimidine nucleoside monophosphate biosynthetic process; pyrimidine deoxyribonucleoside monophosphate biosynthetic process; metabolic process; dTMP biosynthetic process; nitrogen compound metabolic process; cellular nitrogen compound metabolic process; nucleobase, nucleoside, nucleotide and nucleic acid metabolic process; nucleobase, nucleoside and nucleotide metabolic process; nucleoside phosphate metabolic process; nucleotide metabolic process; pyrimidine nucleotide metabolic process; pyrimidine nucleotide biosynthetic process

References
PMID 3031048, PMID 9133743, PMID 9169874, PMID 3062362